Pathway figure: Involvement of proteins found in the yolk sac fluid and the uterine fluid of pregnant mares in GO terms and pathways representing embryo-maternal interaction
Paper: Proteins involved in embryo-maternal interaction around the signalling of maternal recognition of pregnancy in the horse. Katrien Smits, et al. Sci Rep. 2018;8:5249. PMC5869742, Figure 5
Automatic matches of the figure's words to Homo sapiens gene names (unchecked): SOS1, LIPA, HSPD1, FGR, NDRG2, KHSRP, LYN, COIL, YBX3, RPL3, RPS2, SERPINF2, AKT2, EZR, ALAD, SRGN, RBMX, LIFR, ADAM17, CDK9, FLT4, MIF, ARPC3, ACTG2, VEGFA, ACTBL2, HPX, CDC37, ACTA2, ARPC2, FGFR3, ADAM10, HMGB2

Caption: Involvement of proteins found in the yolk sac fluid and the uterine fluid of pregnant mares in GO terms and pathways representing embryo-maternal interaction. All GO terms and pathways that include ‘cytokine’ or ‘growth factor’ in their description were selected, together with all identified proteins in either the yolk sac or uterine fluid belonging to these GO terms or pathways. These GO terms, pathways and proteins were then visualized using Cytoscape 3.3.0. Proteins found only in the uterine fluid are represented as red circles, proteins found only in the yolk sac as yellow circles and proteins found in both as purple circles. Proteins significantly (FDR corrected p-value < 0.05) up- or downregulated in the uterine fluid of pregnant mares are respectively larger and smaller circles (size not scaled with magnitude of up- or downregulation). GO terms and pathways are represented as a blue ‘V’, with lines indicating whether a GO term or pathway is associated with a protein.
